an [AntC non-ribosomal peptide synthase] (cpd48595) in ModelSEED biochemistry

formula C14H26N3O8PR2S, charge 0; SMILES *[NH2+][C@@H](COP(=O)([O-])OCC(C)(C)[C@@H](O)C(=O)NCCC(=O)NCCS)C(*)=O

Synonyms: AntC NRPS

MetaCyc AntC-NRPS

Formed in:
- NADPH + H+ + antimycin intermediate 1-[AntC non-ribosomal peptide synthase] + pyruvoyl-[AntC non-ribosomal peptide synthase] <=> NADP + an [AntC non-ribosomal peptide synthase] + antimycin intermediate 2-[AntC non-ribosomal peptide synthase] (rxn57795)
- H+ + a 2-carboxy-CoA + a holo [AntD polyketide synthase] + antimycin intermediate 2-[AntC non-ribosomal peptide synthase] <=> CoA + CO2 + an [AntC non-ribosomal peptide synthase] + antimycin intermediate 3-[AntD polyketide synthase] (rxn58080)
Consumed in:
- ATP + L-Threonine + an [AntC non-ribosomal peptide synthase] <=> PPi + AMP + an L-threonyl-[AntC non-ribosomal peptide synthase] (rxn58326)
- ATP + Pyruvate + an [AntC non-ribosomal peptide synthase] <=> PPi + AMP + pyruvoyl-[AntC non-ribosomal peptide synthase] (rxn58352)